# RGL4
Organism: Homo sapiens
Identifier: Q8IZJ4
Protein name: Ral-GDS-related protein

Regulation collected from pathway and interaction resources:
- FOXP3 (Forkhead box protein P3) regulates transcription of RGL4 [HTRIdb; PMID 20554955]
- Binding partners, no direction known: HRAS [BioGRID, HINT, HPRD, Lit-BM-17; PMID 12874025, 9154803]

Intercellular roles and location: intracellular